Organism: Homo sapiens
Source: PhosphoSitePlus regulatory sites

Modified sites with a known effect (2):
- T207 phosphorylation: KPRKRRRtNSSSSSP | process: DNA repair, inhibited | PMID 28099152
- S209 phosphorylation: RKRRRTNsSSSSPVV | process: transcription, induced | note: IFN-stimulated genes induced, including mammary and ovarian carcinoma cell lines, inhibits viral replication | PMID 22315412

Protein: EMSY (EMSY transcriptional repressor, BRCA2 interacting)
Protein type: DNA repair, damage; Transcription regulation
UniProt: Q7Z589
